EC 1.17.2.3: formate dehydrogenase (cytochrome c-553)

Reaction catalysed:
- 2 Fe(III)-[cytochrome c553] + formate = 2 Fe(II)-[cytochrome c553] + CO2 + H(+)
Comments:
- The enzyme has been characterized from the bacterium Desulfovibrio vulgaris.
- In vitro, yeast cytochrome c, ferricyanide and phenazine methosulfate can act as acceptors.
- Formerly EC 1.2.2.3.
Class: Oxidoreductases (EC 1.-.-.-) > Acting on CH or CH2 groups (EC 1.17.-.-) > With a cytochrome as acceptor (EC 1.17.2.-)
Rhea reactions: 2 Fe(III)-[cytochrome c553] + formate = 2 Fe(II)-[cytochrome c553] + CO2 + H(+) (RHEA:15189)
Cofactors recorded on its proteins: [4Fe-4S] cluster (1), W-bis(molybdopterin guanine dinucleotide) (1)

Swiss-Prot proteins (1 in 1 organisms):
- Nitratidesulfovibrio vulgaris (strain ATCC 29579 / DSM 644 / CCUG 34227 / NCIMB 8303 / VKM B-1760 / Hildenborough) (Desulfovibrio vulgaris): fdnG-3 (Q727P3)
